6-Acetyl-D-glucose (cpd01726) in ModelSEED biochemistry

formula C8H14O7, charge 0, mass 222.0; SMILES CC(=O)OC[C@H]1O[C@@H](O)[C@H](O)[C@@H](O)[C@@H]1O; InChIKey ILLOJQCWUBEHBA-JAJWTYFOSA-N

Synonyms: 6-O-acetyl beta-D-glucose; 6-O-acetyl-D-glucopyranose; 6-O-acetyl-beta-D-glucose; 6-monoacetate-beta-D-glucose; O(6)-acetyl-beta-D-glucopyranose; beta-D-glucose 6-monoacetate; beta-D-glucose-6-monoacetate

KEGG C02655; MetaCyc CPD-522; ChEBI 17901, 62111; BiGG acglc__D

Formed in:
- Acetyl-CoA + D-Glucose <=> CoA + 6-Acetyl-D-glucose (rxn08607, EC 2.3.1.79)
- Acetyl-CoA + beta-D-Glucose <=> CoA + 6-Acetyl-D-glucose (rxn49963)
Consumed in:
- H2O + 6-Acetyl-D-glucose => D-Glucose + Acetate + H+ (rxn00235, EC 3.1.1.33)
- H2O + 6-Acetyl-D-glucose => Acetate + H+ + beta-D-Glucose (rxn15036, EC 3.1.1.33)
- H2O + 6-Acetyl-D-glucose => Acetate + H+ + alpha-D-Glucose (rxn15037, EC 3.1.1.33)